Organism: Rippkaea orientalis (strain PCC 8801 / RF-1) (Cyanothece sp. (strain PCC 8801))

Sub-pathway: acetyl-CoA from acetate
Step 1 of 2: Acetate kinase, gene ackA (PCC8801_3887), UniProt B7K4D0, EC 2.7.2.1
  acetate + ATP = acetyl phosphate + ADP [RHEA:11352]
  Cofactors: Mg(2+), Mn(2+)
  Location: Cytoplasm
  Evidence for the pathway: by sequence model

Pathway: acetyl-CoA biosynthesis (metabolic intermediate biosynthesis) in Rippkaea orientalis (strain PCC 8801 / RF-1) (Cyanothece sp. (strain PCC 8801)).
